transcription factor AP-2 alpha/beta
KEGG ortholog K09176
Symbol: TFAP2A_B

Diseases
Char syndrome (H00555)
Branchiooculofacial syndrome (H00817)
Patent ductus arteriosus (H01630)

Functional classification
KEGG Orthology (KO) > Brite Hierarchies > Protein families: genetic information processing > Transcription factors
Transcription factors > Eukaryotic type > Other basic domains > AP-2 (bHSH)

Genes in model organisms
Homo sapiens (human): TFAP2A, TFAP2B
Mus musculus (house mouse): Tfap2a, Tfap2b
Rattus norvegicus (rat): Tfap2b, Tfap2a
Danio rerio (zebrafish): tfap2a, tfap2b

References
Williams T et al. Cloning and expression of AP-2, a cell-type-specific transcription factor that activates inducible enhancer elements. Genes Dev 2:1557-69 (1988) PMID:3063603
Moser M et al. Enhanced apoptotic cell death of renal epithelial cells in mice lacking transcription factor AP-2beta. Genes Dev 11:1938-48 (1997) PMID:9271117
Bamforth SD et al. Cardiac malformations, adrenal agenesis, neural crest defects and exencephaly in mice lacking Cited2, a new Tfap2 co-activator. Nat Genet 29:469-74 (2001) doi:10.1038/ng768
